UBE2E1 (ubiquitin-conjugating enzyme E2E 1)
Signalling relations curated in SPIKE. Organism: Homo sapiens.

- Member of: RNF20-RNF40 (complex); Phosphorylated APC/C (complex)
- Interacts with: RNF114 (Y2H) [PMID 19549727]; TRIM39 (Y2H) [PMID 19549727]; UBR5 (Y2H) [PMID 19549727]; RNF10 (Y2H) [PMID 19549727]; UBOX5 (Y2H) [PMID 19549727]; TRIM2 (Y2H) [PMID 19549727]; LRSAM1 (Y2H) [PMID 19549727]; RFWD3 (Y2H) [PMID 19549727]; MUL1 (Y2H) [PMID 19690564]; MARCHF3 (Y2H) [PMID 19549727]; RNF220 (Y2H) [PMID 19549727]; ARIH2 (Y2H) [PMID 19549727]; RNF4 (Y2H) [PMID 19549727]; PAEP (IP) [PMID 16169070]; RNF14 (Y2H) [PMID 19549727]; ZNRF4 (Y2H) [PMID 19690564]; XIAP [PMID 19549727]; MAP3K1 (Y2H) [PMID 19690564]; UBE3A (IP) [PMID 16713569]; MID1 (Y2H) [PMID 19549727]; RNF167 (Y2H) [PMID 19690564]; DTX3L (Y2H) [PMID 19549727]; RING1 (Y2H) [PMID 19549727]; RNF11 (Y2H) [PMID 19549727]; TRAF6 [PMID 19549727]
- Interacts with: CSPG4 (Y2H) [PMID 14667819]; ZNF385A (Y2H) [PMID 19690564]; RNF181 (Y2H) [PMID 19690564]; CADPS2 (Y2H) [PMID 19690564]; ZNRF1 (Y2H) [PMID 19549727]; RNF5 (Y2H) [PMID 14667819, 17145710]; BIRC8 (Y2H) [PMID 19549727]; CHFR (Y2H) [PMID 19549727]; DZIP3 (Y2H) [PMID 19549727]; MGRN1 (Y2H) [PMID 19549727]; NDUFB9 (Y2H) [PMID 19549727]; HERC5 (Y2H) [PMID 19549727]; BAP1 (Y2H) [PMID 19549727]; RNF8 (IP) [PMID 20023648]; DTX3 (Y2H) [PMID 19549727]; RLIM (Y2H) [PMID 19549727]; OTUB1 (Y2H) [PMID 19549727]; ZNG1E (Y2H) [PMID 17145710]; MKRN3 (Y2H) [PMID 19549727]; RNF115 (Y2H) [PMID 19690564]